# SMURF1 (SMAD specific E3 ubiquitin protein ligase 1)

Organism: Homo sapiens
Source: PhosphoSitePlus regulatory sites

Modified sites with a known effect (4):
- T223 phosphorylation: DVRGSLQtPQNRPHG | function: molecular association, regulation | process: carcinogenesis, induced; cell motility, induced; cytoskeletal reorganization | protein binding: RHOA (induced) | note: induces RhoA polyubiquitination | PMID 35654587
- T332 phosphorylation: VDHNNRTtQFTDPRL | domain WW | function: protein stabilization | PMID 28581524
- K381 ubiquitylation: YERDLVQkLKVLRHE | function: protein degradation | PMID 21572392
- K383 ubiquitylation: RDLVQKLkVLRHELS | function: protein degradation | PMID 21572392

Protein type: EC 6.3.2.-; EC 6.3.2.19; Ligase; UBIQUITIN LIGASE; Ubiquitin conjugating system; Ubiquitin ligase
UniProt: Q9HCE7
